EC 3.5.4.10: IMP cyclohydrolase (BRENDA) (part 1 of 2)
Reaction: IMP + H2O = 5-formamido-1-(5-phospho-D-ribosyl)imidazole-4-carboxamide
Class: Hydrolases > Acting on carbon-nitrogen bonds, other than peptide bonds > In cyclic amidines
Synonyms: inosinicase, inosinate cyclohydrolase, IMPCHase, inosine monophosphate cyclohydrolase, ATIC, IMP synthetase, IMPCH, PurH, inosine 5'-monophosphate cyclohydrolase, MthPurO, PurO, MjPurO, AICAR transformylase/inosine 5'-monophosphate cyclohydrolase, AICAR-FT/IMP-CHase, ITGA2, 5-aminoimidazole-4-carboxamide ribonucleotide formyltransferase/IMP cyclohydrolase, 5-aminoimidazole-4-carboxamide ribonucleotide tranformylase/IMP cyclohydrolase, AICAR tranformylase/IMP cyclohydrolase, AICAR-transformylase/IMP cyclohydrolase, atic-1, AICAR transformylase/IMP cyclohydrolase, TK0430, PurO-type IMP cyclohydrolase, PurH2, AF1811, PurH2-type IMP cyclohydrolase
BRENDA pathways: purine metabolism
KEGG pathways: Biosynthesis of secondary metabolites; Purine metabolism
MetaCyc pathways: inosine-5'-phosphate biosynthesis I; inosine-5'-phosphate biosynthesis II; inosine-5'-phosphate biosynthesis III

Protein in Homo sapiens: studied in [Szabados 1994, Christopherson 1995, Szabados 1998, Chen 2011]; ATIC (P31939) [Rayl 1996, Wolan 2004, Penuelas 2005, Boccalatte 2009]; bifunctional enzyme 5-aminoimidazole-4-carboxamide ribonucleotide transformylase/inosine 5'-monophosphate cyclohydrolase [Vergis 2001]; bifunctional enzyme 5-amino-4-imidazolecarboxamide ribonucleotide transformylase/inosine 5'-monophosphate cyclohydrolase [Bulock 2002]; ATIC (P31939) (bifunctional enzyme aminoimidazole-4-carboxamide ribonucleotide transformylase/IMP cyclohydrolase) [Cheong 2004]; bifunctional aminoimidazole carboxamide ribonucleotide formyltransferase/inosine monophosphate cyclohydrolase [Vergis 2004]; ATIC (P31939) (bifunctional inosine monophosphate cyclohydrolase/AICAR transformylase. Female infant patient with lack in transformylase activity and about 40% residual enzymic activity, showing massive excretion of 5-amino-4-imidazolecarboxamide riboside, dysmorphic features, severe neurological defects, and congenital blindness) [Marie 2004]
Reaction and mechanism in Homo sapiens: IMP + H2O = 5-formamido-1-(5-phospho-D-ribosyl)imidazole-4-carboxamide (orbital steering mechanism) [Vergis 2001]; IMP + H2O = 5-formamido-1-(5-phospho-D-ribosyl)imidazole-4-carboxamide (mechanism,kinetics, enzyme reaction draws the overall bifunctional reaction towards the IMP product) [Bulock 2002]; IMP + H2O = 5-formamido-1-(5-phospho-D-ribosyl)imidazole-4-carboxamide (mechanism) [Wolan 2004]
Natural substrates and products in Homo sapiens: 5-formamido-1-(5-phosphoribosyl)imidazole-4-carboxamide -> ? (de novo purine synthesis step 10) [Szabados 1994, Christopherson 1995, Rayl 1996, Szabados 1998]; 5-formamido-1-(5-phosphoribosyl)imidazole-4-carboxamide + H2O -> ? (catalyzation of the final two steps of de novo purine biosynthesis pathway) [Boccalatte 2009]
Substrates and products in Homo sapiens: 5-formamidoimidazole-4-carboxamide => hypoxanthine + H2O [Szabados 1994, Rayl 1996]; 5-formamido-1-(5-phosphoribosyl)imidazole-4-carboxamide => IMP + H2O [Rayl 1996, Bulock 2002]; 5-formamido-1-(5-phosphoribosyl)imidazole-4-carboxamide -> IMP + H2O [Vergis 2001, Vergis 2004]
Activators (+) in Homo sapiens: KCl (higher activity in buffers containing 50 mM) [Rayl 1996]; NaCl (higher activity in buffers containing 150 mM) [Rayl 1996]
Inhibitors (-) in Homo sapiens: 2'-deoxy-AMP (decreased IMP cyclohydrolase activity by 10-50%) [Szabados 1994]; 2-fluoroadenine arabinoside 5'-monophosphate (IC50-value in cell culture 0.0002 mM; strong competitive inhibitor, derivative of anti-cancer drug) [Szabados 1994]; 2-mercaptoinosine 5'-monophosphate (most potent competitive inhibitor, precursor of GMP in the purine pathway) [Szabados 1994, Christopherson 1995]; 5-aminoimidazole-4-carboxamide-1-beta-D-ribofuranoside (decreased IMP cyclohydrolase activity by 10-50%) [Szabados 1994]; 6-mercaptopurine riboside 5'-monophosphate (IC50-value in cell culture 0.0075 mM; strong competitive inhibitor, derivative of anti-cancer drug) [Szabados 1994]; adenosine N1-oxide 5'-monophosphate (IC50-value in cell culture 0.0011 microM; strong competitive inhibitor) [Szabados 1994]; AMP (decreased IMP cyclohydrolase activity by 10-50%) [Szabados 1994]; GMP (decreased IMP cyclohydrolase activity by 10-50%) [Szabados 1994]; IMP (decreased IMP cyclohydrolase activity by 10-50%) [Szabados 1994]; N-succino-AMP (decreased IMP cyclohydrolase activity by 10-50%) [Szabados 1994]; N2-acetyl-2'deoxyguanosine 5'-monophosphate (decreased IMP cyclohydrolase activity by 10-50%) [Szabados 1994]; N6-(carboxymethyl)adenosine 5'-monophosphate (strong competitive inhibitor) [Szabados 1994, Christopherson 1995]; xanthosine 5'-monophosphate (strong competitive inhibitor) [Szabados 1994, Christopherson 1995]; 2-fluoroadenine arabinoside 5'-monophosphate (strong competitive inhibitor, derivative of anti-cancer drug) [Christopherson 1995]; 6-mercaptopurine riboside 5'-monophosphate (strong competitive inhibitor, derivative of anti-cancer drug) [Christopherson 1995]; adenosine N1-oxide 5'-monophosphate (strong competitive inhibitor) [Christopherson 1995]; 2-chloroinosine 5'-monophosphate (potent inhibitor) [Szabados 1998]; 2-flouroinosine 5'-monophosphate (IC50-value in cell culture 0.0049 mM; potent inhibitor) [Szabados 1998]
IC50 in Homo sapiens: 0.0000011 mM for adenosine N1-oxide 5'-monophosphate (IC50-value in cell culture 0.0011 microM) [Szabados 1994]; 0.0002 mM for 2-fluoroadenine arabinoside 5'-monophosphate (IC50-value in cell culture 0.0002 mM) [Szabados 1994]; 0.0075 mM for 6-mercaptopurine riboside 5'-monophosphate (IC50-value in cell culture 0.0075 mM) [Szabados 1994]; 0.0049 mM for 2-flouroinosine 5'-monophosphate (IC50-value in cell culture 0.0049 mM) [Szabados 1998]
KM in Homo sapiens: 0.0009 mM for 5-Formamido-1-(5-phosphoribosyl)imidazole-4-carboxamide (pH 7.5, wild type) [Vergis 2001]; 0.0027 mM for 5-Formamido-1-(5-phosphoribosyl)imidazole-4-carboxamide (pH 7.5, mutant D125N) [Vergis 2001]; 0.0027 mM for 5-Formamido-1-(5-phosphoribosyl)imidazole-4-carboxamide (pH 7.5, mutant K137R) [Vergis 2001]; 0.003 mM for 5-Formamido-1-(5-phosphoribosyl)imidazole-4-carboxamide (pH 7.5, mutant Y104A) [Vergis 2001]; 0.0036 mM for 5-Formamido-1-(5-phosphoribosyl)imidazole-4-carboxamide (pH 7.5, mutant Y104F) [Vergis 2001]; 0.0052 mM for 5-Formamido-1-(5-phosphoribosyl)imidazole-4-carboxamide (pH 7.5, mutant D125E) [Vergis 2001]; 0.0091 mM for 5-Formamido-1-(5-phosphoribosyl)imidazole-4-carboxamide (pH 7.5, mutant D125A) [Vergis 2001]; 0.031 mM for 5-Formamido-1-(5-phosphoribosyl)imidazole-4-carboxamide (pH 7.5, mutant K137A) [Vergis 2001]; 0.115 mM for 5-Formamido-1-(5-phosphoribosyl)imidazole-4-carboxamide (pH 7.5, mutant K66A) [Vergis 2001]; 0.0014 mM for 5-Formamido-1-(5-phosphoribosyl)imidazole-4-carboxamide (pH 7.4) [Bulock 2002]; 0.0009 mM for 5-Formamido-1-(5-phosphoribosyl)imidazole-4-carboxamide (pH 7.5, 22°C, wild-type) [Vergis 2004]; 0.0027 mM for 5-Formamido-1-(5-phosphoribosyl)imidazole-4-carboxamide (pH 7.5, 22°C, mutant D125N) [Vergis 2004]; 0.0027 mM for 5-Formamido-1-(5-phosphoribosyl)imidazole-4-carboxamide (pH 7.5, 22°C, mutant K137R) [Vergis 2004]; 0.003 mM for 5-Formamido-1-(5-phosphoribosyl)imidazole-4-carboxamide (pH 7.5, 22°C, mutant Y104A) [Vergis 2004]; 0.0036 mM for 5-Formamido-1-(5-phosphoribosyl)imidazole-4-carboxamide (pH 7.5, 22°C, mutant Y104F) [Vergis 2004]; 0.0052 mM for 5-Formamido-1-(5-phosphoribosyl)imidazole-4-carboxamide (pH 7.5, 22°C, mutant D125E) [Vergis 2004]; 0.0091 mM for 5-Formamido-1-(5-phosphoribosyl)imidazole-4-carboxamide (pH 7.5, 22°C, mutant D125A) [Vergis 2004]; 0.031 mM for 5-Formamido-1-(5-phosphoribosyl)imidazole-4-carboxamide (pH 7.5, 22°C, mutant K137A) [Vergis 2004]; 0.115 mM for 5-Formamido-1-(5-phosphoribosyl)imidazole-4-carboxamide (pH 7.5, 22°C, mutant K66A) [Vergis 2004]
kcat in Homo sapiens: 0.014 s-1 for 5-Formamido-1-(5-phosphoribosyl)imidazole-4-carboxamide (pH 7.5, mutant D125A) [Vergis 2001]; 0.036 s-1 for 5-Formamido-1-(5-phosphoribosyl)imidazole-4-carboxamide (pH 7.5, mutant Y104F) [Vergis 2001]; 0.062 s-1 for 5-Formamido-1-(5-phosphoribosyl)imidazole-4-carboxamide (pH 7.5, mutant K66A) [Vergis 2001]; 0.136 s-1 for 5-Formamido-1-(5-phosphoribosyl)imidazole-4-carboxamide (pH 7.5, mutant Y104A) [Vergis 2001]; 0.147 s-1 for 5-Formamido-1-(5-phosphoribosyl)imidazole-4-carboxamide (pH 7.5, mutant D125E) [Vergis 2001]; 0.276 s-1 for 5-Formamido-1-(5-phosphoribosyl)imidazole-4-carboxamide (pH 7.5, mutant K137A) [Vergis 2001]; 0.507 s-1 for 5-Formamido-1-(5-phosphoribosyl)imidazole-4-carboxamide (pH 7.5, mutant K137R) [Vergis 2001]; 0.603 s-1 for 5-Formamido-1-(5-phosphoribosyl)imidazole-4-carboxamide (pH 7.5, mutant D125N) [Vergis 2001]; 6.08 s-1 for 5-Formamido-1-(5-phosphoribosyl)imidazole-4-carboxamide (pH 7.5, mutant D125N) [Vergis 2001]; 6.08 s-1 for 5-Formamido-1-(5-phosphoribosyl)imidazole-4-carboxamide (pH 7.5, mutant K137R) [Vergis 2001]; 8.6 s-1 for 5-Formamido-1-(5-phosphoribosyl)imidazole-4-carboxamide (pH 7.5, wild type) [Vergis 2001]; 0.014 s-1 for 5-Formamido-1-(5-phosphoribosyl)imidazole-4-carboxamide (pH 7.5, 22°C, mutantD125A) [Vergis 2004]; 0.036 s-1 for 5-Formamido-1-(5-phosphoribosyl)imidazole-4-carboxamide (pH 7.5, 22°C, mutantY104F) [Vergis 2004]; 0.062 s-1 for 5-Formamido-1-(5-phosphoribosyl)imidazole-4-carboxamide (pH 7.5, 22°C, mutantK66A) [Vergis 2004]; 0.136 s-1 for 5-Formamido-1-(5-phosphoribosyl)imidazole-4-carboxamide (pH 7.5, 22°C, mutantY104A) [Vergis 2004]; 0.147 s-1 for 5-Formamido-1-(5-phosphoribosyl)imidazole-4-carboxamide (pH 7.5, 22°C, mutant D125E) [Vergis 2004]; 0.276 s-1 for 5-Formamido-1-(5-phosphoribosyl)imidazole-4-carboxamide (pH 7.5, 22°C, mutantK137A) [Vergis 2004]; 0.507 s-1 for 5-Formamido-1-(5-phosphoribosyl)imidazole-4-carboxamide (pH 7.5, 22°C, mutant K137R) [Vergis 2004]; 0.603 s-1 for 5-Formamido-1-(5-phosphoribosyl)imidazole-4-carboxamide (pH 7.5, 22°C, mutant D125N) [Vergis 2004]; 8.6 s-1 for 5-Formamido-1-(5-phosphoribosyl)imidazole-4-carboxamide (pH 7.5, 22°C, wild-type) [Vergis 2004]
Specific activity in Homo sapiens: 2.8 µmol/min/mg (extract from Escherichia coli expression mutants after several pufification steps) [Rayl 1996]; proteomic approach to identify phophorylated proteins with a pathogenic role in transformation mediated by anaplastic lymphoma kinase (ALK), profiling of tyrosine-phosphorylation, mass spectrometry, anti-phosphotyrosine protein immunoprecipitation, posttranslational modification of the bifunctional 5-aminoimidazole-4-carboxamide ribonucleotide (AICAR) formyltransferase/inosine monophosphate (IMP) cyclohydrolase (AICAR-FT/IMP-CHase, ATIC) by phosphorylation, enzyme is a direct target of anaplastic lymphoma kinase (ALK), phoshorylation increases enzyme activity posttranslational modification of a key purine synthesis enzyme [Boccalatte 2009]
Function in Homo sapiens: malfunction impact of the ITGA2 gene polymorphism C807T on gastric cancer risk, overview. Increased risk of gastric cancer associated with the polymorphism is pronounced in rural subjects, but not in urban subjects [Chen 2011]
Source tissue in Homo sapiens: CEM cell [Szabados 1994, Christopherson 1995, Szabados 1998]; hepatoma cell [Rayl 1996]; HT-29 cell [Penuelas 2005]; anaplastic large cell lymphoma cell (ALCL cell line TS, Sup-M2 cells, JB-6 cells, SU-DHL1 cells) [Boccalatte 2009]; CCRF-CEM cell [Boccalatte 2009]; HEK-293T cell (immunoprecipitated from) [Boccalatte 2009]; JURKAT cell [Boccalatte 2009]; KARPAS-299 cell [Boccalatte 2009]; stomach [Chen 2011]
Post-translational modification in Homo sapiens: phosphoprotein (phophorylation increases enzyme activity) [Boccalatte 2009]
Variants in Homo sapiens: D125A (dramatically reduced kcat-value) [Vergis 2001]; D125E (dramatically reduced kcat-value) [Vergis 2001]; D125N (dramatically reduced kcat-value) [Vergis 2001]; K137A (dramatically reduced kcat-value) [Vergis 2001]; K137R (dramatically reduced kcat-value) [Vergis 2001]; K66A (dramatically reduced kcat-value) [Vergis 2001]; Y104A (dramatically reduced kcat-value) [Vergis 2001]; Y104A/D125A (enzyme activity very low but detectable, contrary to wild type a minimal dependence of specific activity on concentration) [Vergis 2001]; Y104F (dramatically reduced kcat-value) [Vergis 2001]; Y104F/D125A (enzyme activity very low but detectable, contrary to wild type a minimal dependence of specific activity on concentration) [Vergis 2001]; D125A (10fold increase in KM-value) [Vergis 2004]; D125E (5fold increase in Km-value) [Vergis 2004]; D125N (3fold increase in Km-value) [Vergis 2004]; K137A (30fold increase in KM-value, 30fold decrease in kcat-value) [Vergis 2004]; K137R (3fold increase in KM-value15fold decrease in kcat-value) [Vergis 2004]; K66A (more than 100fold increase in KM-value) [Vergis 2004]; Y104A (decrease in kcat-value by one orders of magnitude) [Vergis 2004]; Y104A/D125A (no enzymic activity) [Vergis 2004]; Y104F (decrease in kcat-value by two orders of magnitude) [Vergis 2004]; Y104F/D125A (no enzymice activity) [Vergis 2004]; K246R (natural mutation observed in female infant patient with lack in transformylase activity and about 40% residual enzymic activity, showing massive excretion of 5-amino-4-imidazolecarboxamide riboside, dysmorphic features, severe neurological defects, and congenital blindness. Recombinant protein with K426R mutation completely lacks AICAR transformylase activity) [Marie 2004]; C807T naturally occuring polymorphism involved in gastric cancer development [Chen 2011]
Subunits in Homo sapiens: dimer (2 * 62100, protein mobility assay) [Szabados 1994]; dimer (2 * 64425, open reading frame, polypeptide of 591 amino acids, 81% similar to chicken IMPCHase, truncation mutant, IMPCHase activity located within the NH2-terminal 223 amino acids) [Rayl 1996]
Molecular weight in Homo sapiens: 62100 Da (2 * 62100, protein mobility assay) [Szabados 1994]; 64425 Da (2 * 64425, open reading frame, polypeptide of 591 amino acids, 81% similar to chicken IMPCHase, truncation mutant, IMPCHase activity located within the NH2-terminal 223 amino acids) [Rayl 1996]
pH optimum in Homo sapiens: 7.4 [Szabados 1994, Rayl 1996, Szabados 1998]; 7.5 (assay at) [Boccalatte 2009]
Temperature optimum in Homo sapiens: 37 °C [Szabados 1994, Szabados 1998]; 37 °C (assay at) [Boccalatte 2009]
Crystal structure in Homo sapiens: in complex with transformylase inhibitors BW1540 and BW2315 [Cheong 2004]
Cloning in Homo sapiens: expression in Escherichia coli [Wolan 2004]; gene ITGA2, genotyping of 614 male subjects, 1:1 ratio of gastric cancer patients and healthy controls, overview [Chen 2011]
Purification in Homo sapiens: 780fold to apparent homogeneity [Szabados 1994]; near to homogeneity from Escherichia coli expression mutants [Rayl 1996]
Application in Homo sapiens: medicine (determination of differentially expressed genes in HT-29 cells, both after short treatment with methotrexate and after the resistance to methotrexate has been established. Enzyme as well as survivin and inosine monophosphate dehydrogenase type II are upregulated) [Penuelas 2005]
Names used in Homo sapiens: AICAR-FT/IMP-CHase [Boccalatte 2009]; ATIC [Boccalatte 2009]; ITGA2 [Chen 2011]
Organism in Homo sapiens: gene ITGA2 [Chen 2011]

Protein in Methanothermobacter thermautotrophicus: top6A (O27089) (gene MJ0626; top6A (O27089): gene MTH1020) [Kang 2007]
Reaction and mechanism in Methanothermobacter thermautotrophicus: IMP + H2O = 5-formamido-1-(5-phospho-D-ribosyl)imidazole-4-carboxamide (catalytic mechanism, Glu104 is essential for catalysis) [Kang 2007]; IMP + H2O = 5-formamido-1-(5-phospho-D-ribosyl)imidazole-4-carboxamide (two possible catalytic mechanisms for cyclization, Glu102 is essential for catalysis) [Kang 2007]
Substrates and products in Methanothermobacter thermautotrophicus: 5-formaminoimidazole-4-carboxamide ribonucleotide -> IMP + H2O (the enzyme catalyzes the cyclization of 5-formaminoimidazole-4-carboxamide ribonucleotide, FAICAR, to IMP in the final step of de novo purine biosynthesis) [Kang 2007]
Metals and ions in Methanothermobacter thermautotrophicus: Mg2+ [Kang 2007]
Specific activity in Methanothermobacter thermautotrophicus: 0.44 µmol/min/mg (purified recombinant mutant R31K) [Kang 2007]; 1.2 µmol/min/mg (purified recombinant mutant Y59F) [Kang 2007]; 1.8 µmol/min/mg (purified recombinant wild-type enzyme) [Kang 2007]; 32 µmol/min/mg (purified recombinant mutant C61A) [Kang 2007]
Variants in Methanothermobacter thermautotrophicus: C61A (site-directed mutagenesis, the mutant shows 8fold increased activity compared to the wild-type enzyme) [Kang 2007]; E102Q (site-directed mutagenesis, inactive mutant) [Kang 2007]; R31K (site-directed mutagenesis, the mutant shows 76% reduced activity compared to the wild-type enzyme) [Kang 2007]; Y59F (site-directed mutagenesis, the mutant shows 34% reduced activity compared to the wild-type enzyme) [Kang 2007]
Subunits in Methanothermobacter thermautotrophicus: x * 22000, recombinant enzyme, SDS-PAGE [Kang 2007]; MthPurO has a four-layered alphabetabetaalpha core structure, showing an N-terminal nucleophile hydrolase fold. The active site is located at the deep pocket between two central beta-sheets and contains residues strictly conserved within PurOs [Kang 2007]; tetramer (MthPurO has a four-layered alphabetabetaalpha core structure, showing an N-terminal nucleophile hydrolase fold. The active site is located at the deep pocket between two central beta-sheets and contains residues strictly conserved within PurOs, structure analysis, modelling, detailed overview) [Kang 2007]
Molecular weight in Methanothermobacter thermautotrophicus: 22000 Da (x * 22000, recombinant enzyme, SDS-PAGE) [Kang 2007]
pH optimum in Methanothermobacter thermautotrophicus: 7.2 (assay at) [Kang 2007]
Temperature optimum in Methanothermobacter thermautotrophicus: 60 °C (assay at) [Kang 2007]
Crystal structure in Methanothermobacter thermautotrophicus: MthPurO in complex with either IMP or 5-aminoimidazole-4-carboxamide ribonucleotide, crystals from 30 mg/ml protein in 25-30% MPD, 0.2 M ammonium acetate, and 0.1 M sodium citrate buffer, pH 5.6, 0.001 ml protein solution is mixed with 0.001 ml of reservoir solution, equilibration against 0.5 mL reservoir solution, 24°C, od-shaped crystals, 3-4 weeks, X-ray diffraction structure determination and analysis at 2.0 A and 2.6 A resolution, respectively, method optimization, molecular replacement and modelling [Kang 2007]; MthPurO in complex with either IMP or 5-aminoimidazole-4-carboxamide ribonucleotide, X-ray diffraction structure determination and analysis at 2.0 A and 2.6 A resolution, respectively [Kang 2007]
Cloning in Methanothermobacter thermautotrophicus: overexpression of His-tagged enzyme in Escherichia coli strain BL21 [Kang 2007]; overexpression of wild-type and mutant enzymes in Escherichia coli strain BL21 [Kang 2007]
Purification in Methanothermobacter thermautotrophicus: recombinant His-tagged enzyme from Escherichia coli strain BL21 by cobalt affinity chromatography, elution with imidazole, to homogeneity [Kang 2007]; soluble recombinant wild-type and mutant enzymes from Escherichia coli strain BL21 by heat treatment for 15 min at 70°C, and anion exchange chromatography, to homogeneity [Kang 2007]
Names used in Methanothermobacter thermautotrophicus: inosine 5'-monophosphate cyclohydrolase [Kang 2007]; MjPurO [Kang 2007]; MthPurO [Kang 2007]; PurO [Kang 2007]

Protein in Gallus gallus: studied in [Baggott 1979, Ni 1981, Caperelli 1980, Mueller 1981]; ATIC (P31335) (bifunctional protein, including EC 3.5.4.10 and EC 2.1.2.3) [Xu 2007]
Natural substrates and products in Gallus gallus: 5-formamido-1-(5-phosphoribosyl)imidazole-4-carboxamide -> ? (de novo purine synthesis step 10) [Baggott 1979, Ni 1981, Caperelli 1980, Mueller 1981]; bifunctional enzyme aminoimidazole-comprising the 4-carboxamide ribonucleotide transformylase, AICAR or Tfase, residues 200-593 and the IMPCH, ATIC, activities and catalyzes the final step in the de novo purine biosynthesis pathway that produces IMP, overview [Xu 2007]
Substrates and products in Gallus gallus: 5-formamido-1-(5-phosphoribosyl)imidazole-4-carboxamide => IMP + H2O [Baggott 1979, Ni 1981]; trans-alpha,beta-diformamido-beta-(5'-phosphoribosylamino)acrylamide => IMP + H2O [Baggott 1979]
Inhibitors (-) in Gallus gallus: IMP (minor 5% IMP contaminant in the substrate found to have no effects on the inosinicase assay) [Mueller 1981]; 2,2-dioxo-1,5-dihydroimidazo[4,5-c][1,2,6]thiadiazin-4(3H)-one (construction of 1,5-dihydroimidazo[4,5-c][1,2,6]thiadiazin-4(3H)-one 2,2-dioxide, the corresponding nucleoside, and the nucleoside monophosphate, as mimics of the tetrahedral intermediate in the cyclization reaction. All compounds are competitive inhibitors against IMPCH, but the simpler heterocycle has a completely different IMPCH binding mode, compared to the nucleosides, and is relocated to the phosphate binding pocket, the aromatic imidazole ring interacts with a helix dipole, inhibitor synthesis, binding structure, and mechanism of inhibition, overview) [Xu 2007]; 7-(3,4-dihydroxy-5-hydroxymethyltetrahydrofuran-2-yl)-2,2-dioxo-1,5-dihydroimidazo[4,5-c][1,2,6]thiadiazin-4(3H)-one (construction of 1,5-dihydroimidazo[4,5-c][1,2,6]thiadiazin-4(3H)-one 2,2-dioxide, the corresponding nucleoside, and the nucleoside monophosphate, as mimics of the tetrahedral intermediate in the cyclization reaction. All compounds are competitive inhibitors against IMPCH, but the simpler heterocycle has a completely different IMPCH binding mode, compared to the nucleosides, and is relocated to the phosphate binding pocket, the aromatic imidazole ring interacts with a helix dipole, inhibitor synthesis, binding structure, and mechanism of inhibition, overview) [Xu 2007]; phosphoric acid mono-[3,4-dihydroxy-5-(2,2,4-trioxo-1,5-dihydroimidazo[4,5-c][1,2,6]thiadiazin-7-yl)tetrahydrofuran-2-yl]methyl ester (construction of 1,5-dihydroimidazo[4,5-c][1,2,6]thiadiazin-4(3H)-one 2,2-dioxide, the corresponding nucleoside, and the nucleoside monophosphate, as mimics of the tetrahedral intermediate in the cyclization reaction. All compounds are competitive inhibitors against IMPCH, but the simpler heterocycle has a completely different IMPCH binding mode, compared to the nucleosides, and is relocated to the phosphate binding pocket, the aromatic imidazole ring interacts with a helix dipole, inhibitor synthesis, binding structure, and mechanism of inhibition, overview) [Xu 2007]
Ki in Gallus gallus: 0.13 mM for 1,5-dihydroimidazo[4,5-c][1,2,6]thiadiazin-4(3H)-one 2,2-dioxide (pH 7.4) [Xu 2007]; 0.15 mM for phosphoric acid mono-[3,4-dihydroxy-5-(2,2,4-trioxo-1,5-dihydroimidazo[4,5-c][1,2,6]thiadiazin-7-yl)tetrahydrofuran-2-yl]methyl ester (about, pH 7.4) [Xu 2007]; 0.23 mM for 7-(3,4-dihydroxy-5-hydroxymethyltetrahydrofuran-2-yl)-2,2-dioxo-1,5-dihydroimidazo[4,5-c][1,2,6]thiadiazin-4(3H)-one (about, pH 7.4) [Xu 2007]
Specific activity in Gallus gallus: 5.09 µmol/min/mg (at 25°C) [Mueller 1981]
Source tissue in Gallus gallus: liver [Baggott 1979, Caperelli 1980]
Subunits in Gallus gallus: dimer (2 * 64422, open reading frame, gel filtration) [Ni 1981]; dimer (2 * 71000, relative mobility in SDS-PAGE) [Caperelli 1980]
Molecular weight in Gallus gallus: 64422 Da (2 * 64422, open reading frame, gel filtration) [Ni 1981]; 71000 Da (2 * 71000, relative mobility in SDS-PAGE) [Caperelli 1980]
pH optimum in Gallus gallus: 7.4 (assay at) [Xu 2007]
Crystal structure in Gallus gallus: enzyme in complex with inhibitors, sitting drop vapor diffusion method, 22°C, 10 mg/ml protein, mixing of equal volumes of protein and reservoir solutions, the latter containing 20% w/v PEG 8000, 0.2 M imidazole, pH 7.2, 5 mM dithiothreitol, X-ray diffraction structure determination and analysis at 2.0-2.7 A resolution [Xu 2007]
Purification in Gallus gallus: from liver homogenate [Baggott 1979, Caperelli 1980]; expressed as glutathione-S-transferase fusion protein in Escherichia coli mutants [Ni 1981]; 154-fold [Mueller 1981]
Application in Gallus gallus: drug development (the enzyme is a potential target for antineoplastic intervention, design of IMPCH inhibitors, overview) [Xu 2007]
Names used in Gallus gallus: IMPCH [Xu 2007]; inosine monophosphate cyclohydrolase [Xu 2007]

Protein in Staphylococcus lugdunensis: A0A133Q8U5 [Verma 2017]
Natural substrates and products in Staphylococcus lugdunensis: 5-formamido-1-(5-phospho-D-ribosyl)imidazole-4-carboxamide -> IMP + H2O [Verma 2017]
Substrates and products in Staphylococcus lugdunensis: 5-formamido-1-(5-phospho-D-ribosyl)imidazole-4-carboxamide -> IMP + H2O (the two activities of the bifunctional AICAR transformylase/IMP cyclohydrolase reside on separate domains) [Verma 2017]
KM in Staphylococcus lugdunensis: 0.00184 mM for 5-formamido-1-(5-phospho-D-ribosyl)imidazole-4-carboxamide (IMP cyclohydrolase of the domain truncation mutant pET-28c-IMPCH, pH 7.4, temperature not specified in the publication) [Verma 2017]; 0.21 mM for 5-formamido-1-(5-phospho-D-ribosyl)imidazole-4-carboxamide (full length bifunctional AICAR transformylase/IMP cyclohydrolase (ATIC), pH 7.4, temperature not specified in the publication) [Verma 2017]
Function in Staphylococcus lugdunensis: metabolism (the 5-aminoimidazole-4-carboxamide ribonucleotide (AICAR) transformylase/inosine monophosphate (IMP) cyclohydrolase (ATIC) catalyzes final two steps of purine nucleotide de novo biosynthetic pathway. The cell proliferation activity of the enzyme is observed where it promotes proliferation and viability of NIH 3T3 and RIN-5F cells, exhibits in vitro wound healing in NIH 3T3 fibroblast cells, and rescues RIN-5F cells from the cytotoxic effects of palmitic acid and high glucose) [Verma 2017]
Variants in Staphylococcus lugdunensis: H256A (complete loss of activity, mutation lowers the thermostability) [Verma 2017]; K255A (complete loss of activity, mutation lowers the thermostability) [Verma 2017]; K255R (mutation reduces activity by 76%. Mutation increases the Tm by approximately 3°C) [Verma 2017]; N415A (decrease in AICAR transformylase activity as compared with wild-type SlugATIC, indicating it might also play essential role in substrate binding. Increase in the thermostability) [Verma 2017]
Subunits in Staphylococcus lugdunensis: dimer (2 * 54000, SDS-PAGE, gel filtration and glutaraldehyde cross-linking studies, the purified recombinant enzyme and its truncated domains exist mainly in dimeric form) [Verma 2017]
Molecular weight in Staphylococcus lugdunensis: 106000 Da (gel filtration) [Verma 2017]
pH optimum in Staphylococcus lugdunensis: 8.4 (IMP cyclohydrolase activity of the bifunctional enzyme) [Verma 2017]
pH range in Staphylococcus lugdunensis: 6-10 (pH 6.0: about 60% of maximal activity, pH 10.0: about 60% of maximal activity, IMP cyclohydrolase activity of the bifunctional enzyme) [Verma 2017]
Temperature optimum in Staphylococcus lugdunensis: 37 °C (IMP cyclohydrolase activity of the bifunctional enzyme) [Verma 2017]
Temperature range in Staphylococcus lugdunensis: 20-50 °C (20°C: about 45% of maximal activity, 50°C: about 40% of maximal activity, IMP cyclohydrolase activity of the bifunctional enzyme) [Verma 2017]
pH stability in Staphylococcus lugdunensis: 5.5 (1 h, enzyme retains 20% of its IMP cyclohydrolase activity) [Verma 2017]; 6 (1 h, enzyme retains 60% of its IMP cyclohydrolase activity) [Verma 2017]; 6.5-10 (1 h, quite stable over a broad pH range from 6.5 to 10) [Verma 2017]
Thermal stability in Staphylococcus lugdunensis: 42.1 °C (three transitions at a Tm of 42.1°C, 44.7°C and 46.9°C) [Verma 2017]; 44.7 °C (three transitions at a Tm of 42.1°C, 44.7°C and 46.9°C) [Verma 2017]; 45 °C (10 min, the bifunctional AICAR transformylase/IMP cyclohydrolase (ATIC) is stable at lower temperatures and both the activities start declining after 45°C) [Verma 2017]; 46.9 °C (three transitions at a Tm of 42.1°C, 44.7°C and 46.9°C) [Verma 2017]
Application in Staphylococcus lugdunensis: drug development (the enzyme is an important drug target) [Verma 2017]
Names used in Staphylococcus lugdunensis: AICAR transformylase/IMP cyclohydrolase [Verma 2017]; ATIC [Verma 2017]

References:
[Baggott 1979] Baggott, J.E.; Krumdieck, C.L. trans-alpha, beta-Diformamido-beta-(5-phosphoribosylamino)acrylamide: a possible new intermediate in de novo purine biosynthesis (1979), Biochemistry, 18, 3501-3506.
[Ni 1981] Ni, L.; Guan, K.; Zalkin, H.; Dixon, J.D. De novo purine biosynthesis: cloning, sequencing and expression of a chicken PurH cDNA encoding 5-aminoimidazole-4-carboxamide-ribinucleotide transformylase-IMP cyclohydrolase (1981), Gene, 106, 197-205.
[Szabados 1994] Szabados, E.; Hindmarsh, E.J.; Phillips, L.; Duggleby, R.G.; Christopherson, R.I. 5-Aminoimidazole-4-carboxamide ribotide transformylase-IMP cyclohydrolase from human CCRF-CEM leukemia cells: purification, pH dependence and inhibitors (1994), Biochemistry, 33, 14237-14245.
[Christopherson 1995] Christopherson, R.I.; Williams, N.K.; Schoettle, S.L.; Szabados, E.; Hambley, T.W.; Manthey, M.K. Inhibitors of dihydroorotase, amidophosphoribosyltransferase and IMP cyclohydrolase as potential drugs (1995), Biochem. Soc. Trans., 23, 888-893.
[Rayl 1996] Rayl, E.A.; Moroson, B.A.; Beardsley, G.P. The human purH gene product, 5-aminoimidazole-4-carboxamide ribonucleotide formyltransferase/IMP cyclohydrolase. Cloning, sequencing, expression, purification, kinetic analysis, and domain mapping (1996), J. Biol. Chem., 271, 2225-2233.
[Szabados 1998] Szabados, E.; Manthey, M.K.; Wilson, P.K.; Christopherson, R.I. Inosine-5'-monophosphate analogues as inhibitors of human IMPcyclohydrolase and cellular growth (1998), Biochem. Mol. Biol. Int., 44, 617-623.
[Caperelli 1980] Caperelli, C.A.; Benkovic, P.A.; Chettur, G.; Benkovic, S.J Purification of a complex catalizing folate cofactor synthesis and transformylation in de novo purine biosynthesis (1980), J. Biol. Chem., 255, 1885-1890.
[Mueller 1981] Mueller, W.T.; Benkovic, S.J. On the purification and mechanism of action of 5-aminoimidazole-4-carboxamide-ribonucleotide transformylase from chicken liver (1981), Biochemistry, 20, 337-344.
[Vergis 2001] Vergis, J.M.; Bulock, K.G.; Fleming, K.G.; Beardsley, G.P. Human 5-aminoimidazole-4-carboxamide ribonucleotide transformylase/inosine 5'-monophosphate cyclohydrolase. A bifunctional protein requiring dimerization for transformylase activity but not for cyclohydrolase activity (2001), J. Biol. Chem., 276, 7727-7733.
[Bulock 2002] Bulock, K.G.; Beardsley, G.P.; Anderson, K.S. The kinetic mechanism of the human bifunctional enzyme ATIC (5-amino-4-imidazolecarboxamide ribonucleotide transformylase/inosine 5'-monophosphate cyclohydrolase): A surprising lack of substrate channeling (2002), J. Biol. Chem., 277, 22168-22174.
[Wolan 2004] Wolan, D.W.; Cheong, C.G.; Greasley, S.E.; Wilson, I.A. Structural insights into the human and avian IMP cyclohydrolase mechanism via crystal structures with the bound XMP inhibitor (2004), Biochemistry, 43, 1171-1183.
[Cheong 2004] Cheong, C.G.; Wolan, D.W.; Greasley, S.E.; Horton, P.A.; Beardsley, G.P.; Wilson, I.A. Crystal structures of human bifunctional enzyme aminoimidazole-4-carboxamide ribonucleotide transformylase/IMP cyclohydrolase in complex with potent sulfonyl-containing antifolates (2004), J. Biol. Chem., 279, 18034-18045.
[Vergis 2004] Vergis, J.M.; Beardsley, G.P. Catalytic mechanism of the cyclohydrolase activity of human aminoimidazole carboxamide ribonucleotide formyltransferase/inosine monophosphate cyclohydrolase (2004), Biochemistry, 43, 1184-1192.
[Marie 2004] Marie, S.; Heron, B.; Bitoun, P.; Timmerman, T.; Van Den Berghe, G.; Vincent, M.F. AICA-ribosiduria: a novel, neurologically devastating inborn error of purine biosynthesis caused by mutation of ATIC (2004), Am. J. Hum. Genet., 74, 1276-1281.
[Penuelas 2005] Penuelas, S.; Noe, V.; Ciudad, C.J. Modulation of IMPDH2, survivin, topoisomerase I and vimentin increases sensitivity to methotrexate in HT29 human colon cancer cells (2005), FEBS J., 272, 696-710.
[Kang 2007] Kang, Y.N.; Tran, A.; White, R.H.; Ealick, S.E. A novel function for the N-terminal nucleophile hydrolase fold demonstrated by the structure of an archaeal inosine monophosphate cyclohydrolase (2007), Biochemistry, 46, 5050-5062.
[Xu 2007] Xu, L.; Chong, Y.; Hwang, I.; DOnofrio, A.; Amore, K.; Beardsley, G.P.; Li, C.; Olson, A.J.; Boger, D.L.; Wilson, I.A. Structure-based design, synthesis, evaluation, and crystal structures of transition state analogue inhibitors of inosine monophosphate cyclohydrolase (2007), J. Biol. Chem., 282, 13033-13046.
[Boccalatte 2009] Boccalatte, F.E.; Voena, C.; Riganti, C.; Bosia, A.; DAmico, L.; Riera, L.; Cheng, M.; Ruggeri, B.; Jensen, O.N.; Goss, V.L.; Lee, K.; Nardone, J.; Rush, J.; Polakiewicz, R.D.; Comb, M.J.; Chiarle, R.; Inghirami, G. The enzymatic activity of 5-aminoimidazole-4-carboxamide ribonucleotide formyltransferase/IMP cyclohydrolase is enhanced by NPM-ALK: new insights in ALK-mediated pathogenesis and the treatment of ALCL (2009), Blood, 113, 2776-2790.
[Chen 2011] Chen, X.; Zhao, J.; Xu, X.; Zeng, R. Screening and cloning of IMP cyclohydrolase from a metagenomic cosmid library of a deep-sea sediment sample (2011), Chin. J. Appl. Environ. Biol., 17, 855-859.
[Verma 2017] Verma, P.; Kar, B.; Varshney, R.; Roy, P.; Sharma, A. Characterization of AICAR transformylase/IMP cyclohydrolase (ATIC) from Staphylococcus lugdunensis (2017), FEBS J., 284, 4233-4261 .